Reaction: 2 NADH + 2'-O-all-cis-5,9,12-octadecatrienoyl-sulfoquinovosyldiacylglycerol (2'-18:3(5,9,12)/18:1(9Z)/16:0) + O2 = 2'-O-all-cis-5,9,12-octadecatrienoyl-sulfoquinovosyldiacylglycerol (2'-18:3(5,9,12)/18:2(9Z,12Z)/16:0) + 2 NAD(+) + 2 H2O
Not balanced or not checked.
Compounds:
- NADH (MNXM10; chebi:57945), C21H27N7O14P2, charge -2, SMILES NC(=O)C1=CN([C@@H]2O[C@H](COP(=O)([O-])OP(=O)([O-])OC[C@H]3O[C@@H](N4C=NC5=C4N=CN=C5N)[C@H](O)[C@@H]3O)[C@@H](O)[C@H]2O)C=CC1
- 2'-O-all-cis-5,9,12-octadecatrienoyl-sulfoquinovosyldiacylglycerol (2'-18:3(5,9,12)/18:1(9Z)/16:0) (MNXM146490; biggM:asqdpa1819Z160)
- O2 (MNXM735438; chebi:15379), O2, charge 0, SMILES O=O
- 2'-O-all-cis-5,9,12-octadecatrienoyl-sulfoquinovosyldiacylglycerol (2'-18:3(5,9,12)/18:2(9Z,12Z)/16:0) (MNXM146491; biggM:asqdpa1829Z12Z160)
- NAD(+) (MNXM8; chebi:57540), C21H26N7O14P2, charge -1, SMILES NC(=O)C1=CC=C[N+]([C@@H]2O[C@H](COP(=O)([O-])OP(=O)([O-])OC[C@H]3O[C@@H](N4C=NC5=C4N=CN=C5N)[C@H](O)[C@@H]3O)[C@@H](O)[C@H]2O)=C1
- H2O (WATER; mnx:WATER), H2O, charge 0, SMILES [H]O[H]

The same reaction in each source database:
- BiGG: 2 H2O H2O + 2 Nicotinamide adenine dinucleotide + 2'-O-all-cis-5,9,12-octadecatrienoyl-sulfoquinovosyldiacylglycerol (2'-18:3(5,9,12)/18:2(9Z,12Z)/16:0) = 2 Nicotinamide adenine dinucleotide - reduced + O2 O2 + 2'-O-all-cis-5,9,12-octadecatrienoyl-sulfoquinovosyldiacylglycerol (2'-18:3(5,9,12)/18:1(9Z)/16:0)
- ModelSEED: 2 NADH + O2 + 2 H+ + 2'-O-all-cis-5,9,12-octadecatrienoyl-sulfoquinovosyldiacylglycerol (2'-18:3(5,9,12)/18:1(9Z)/16:0) = 2 H2O + 2 NAD + 2'-O-all-cis-5,9,12-octadecatrienoyl-sulfoquinovosyldiacylglycerol (2'-18:3(5,9,12)/18:2(9Z,12Z)/16:0)

Names: Oleate desaturase (2'-18:3(5Z,9Z,12Z)/18:2(9Z,12Z)/16:0); oleate desaturase (2'-18:3(5Z,9Z,12Z)/18:2(9Z,12Z)/16:0); R_ASQDPADS1829Z12Z160

Source identifiers: BiGG ASQDPADS1829Z12Z160, ModelSEED rxn34867
MetaNetX MNXR96111
